Reductive pentose phosphate cycle (Calvin cycle)
KEGG module M00165
Class: Pathway modules > Energy metabolism > Carbon fixation

[Reaction steps]
1) CO2 + D-Ribulose 1,5-bisphosphate => 3-Phospho-D-glycerate. D-Ribulose 1,5-bisphosphate + CO2 + H2O <=> 2 3-Phospho-D-glycerate (R00024, EC 4.1.1.39); catalysed by ribulose-bisphosphate carboxylase large chain (rbcL, cbbL, K01601), ribulose-bisphosphate carboxylase small chain (rbcS, cbbS, K01602). Genes: Arabidopsis rbcL, RBCS1A, RBCS3B, RBCS2B, RBCS1B.
2) 3-Phospho-D-glycerate => 3-Phospho-D-glyceroyl phosphate. ATP + 3-Phospho-D-glycerate <=> ADP + 3-Phospho-D-glyceroyl phosphate (R01512, EC 2.7.2.3); catalysed by phosphoglycerate kinase (PGK, pgk, K00927). Genes: human PGK1, PGK2; budding yeast PGK1; Arabidopsis AT1G56190, PGK, PGK1; E. coli pgk.
3) 3-Phospho-D-glyceroyl phosphate => D-Glyceraldehyde 3-phosphate. D-Glyceraldehyde 3-phosphate + Orthophosphate + NAD+ <=> 3-Phospho-D-glyceroyl phosphate + NADH + H+ (R01061, EC 1.2.1.12, 1.2.1.59); catalysed by glyceraldehyde 3-phosphate dehydrogenase (phosphorylating) (GAPDH, gapA, K00134), glyceraldehyde-3-phosphate dehydrogenase (NAD(P)+) (phosphorylating) (gap2, gapB, K00150). Genes: human GAPDH; budding yeast TDH3, TDH1, TDH2; Arabidopsis GAPC2, GAPCP-2, GAPCP-1, GAPC1; E. coli gapA. Alternatively: D-Glyceraldehyde 3-phosphate + Orthophosphate + NADP+ <=> 3-Phospho-D-glyceroyl phosphate + NADPH + H+ (R01063, EC 1.2.1.13, 1.2.1.59); catalysed by glyceraldehyde-3-phosphate dehydrogenase (NAD(P)+) (phosphorylating) (gap2, gapB, K00150), glyceraldehyde-3-phosphate dehydrogenase (NADP+) (phosphorylating) (GAPA, K05298). Genes: Arabidopsis GAPA-2, GAPB, GAPA.
4) D-Glyceraldehyde 3-phosphate => Glycerone phosphate. D-Glyceraldehyde 3-phosphate <=> Glycerone phosphate (R01015, EC 5.3.1.1); catalysed by triosephosphate isomerase (TIM) (TPI, tpiA, K01803). Genes: human TPI1; budding yeast TPI1; Arabidopsis TIM, TPI; E. coli tpiA.
5) D-Glyceraldehyde 3-phosphate + Glycerone phosphate => D-Fructose 1,6-bisphosphate. D-Fructose 1,6-bisphosphate <=> Glycerone phosphate + D-Glyceraldehyde 3-phosphate (R01068, EC 4.1.2.13); catalysed by fructose-bisphosphate aldolase, class I (ALDO, K01623), fructose-bisphosphate aldolase, class II (FBA, fbaA, K01624). Genes: human ALDOA, ALDOB, ALDOC; budding yeast FBA1; Arabidopsis PDE345, FBA1, FBA6, FBA8, FBA7, FBA5, FBA2, FBA4; E. coli fbaA.
6) D-Fructose 1,6-bisphosphate => D-Fructose 6-phosphate. D-Fructose 1,6-bisphosphate + H2O <=> D-Fructose 6-phosphate + Orthophosphate (R00762, EC 3.1.3.11); catalysed by fructose-1,6-bisphosphatase I / sedoheptulose-1,7-bisphosphatase (fbp-SEBP, K01086), fructose-1,6-bisphosphatase II (glpX, K02446), fructose-1,6-bisphosphatase I (FBP, fbp, K03841), fructose-1,6-bisphosphatase II / sedoheptulose-1,7-bisphosphatase (glpX-SEBP, K11532). Genes: human FBP1, FBP2; budding yeast FBP1; Arabidopsis FBP, HCEF1, AT5G64380; E. coli yggF, glpX, fbp.
7) D-Fructose 6-phosphate + D-Glyceraldehyde 3-phosphate => D-Erythrose 4-phosphate + D-Xylulose 5-phosphate. D-Fructose 6-phosphate + D-Glyceraldehyde 3-phosphate <=> D-Erythrose 4-phosphate + D-Xylulose 5-phosphate (R01067, EC 2.2.1.1); catalysed by transketolase (tktA, tktB, K00615). Genes: human TKT, TKTL1, TKTL2; budding yeast TKL2, TKL1; Arabidopsis AT2G45290, AT3G60750; E. coli tktB, tktA.
8) D-Erythrose 4-phosphate + Glycerone phosphate => Sedoheptulose 1,7-bisphosphate. Sedoheptulose 1,7-bisphosphate <=> Glycerone phosphate + D-Erythrose 4-phosphate (R01829, EC 4.1.2.13); catalysed by fructose-bisphosphate aldolase, class I (ALDO, K01623), fructose-bisphosphate aldolase, class II (FBA, fbaA, K01624). Genes: human ALDOA, ALDOB, ALDOC; budding yeast FBA1; Arabidopsis PDE345, FBA1, FBA6, FBA8, FBA7, FBA5, FBA2, FBA4; E. coli fbaA.
9) From the product of step 7: D-Erythrose 4-phosphate + D-Fructose 6-phosphate => Sedoheptulose 7-phosphate + D-Glyceraldehyde 3-phosphate. Sedoheptulose 7-phosphate + D-Glyceraldehyde 3-phosphate <=> D-Erythrose 4-phosphate + D-Fructose 6-phosphate (R08575, EC 2.2.1.2); catalysed by transaldolase (TALDO1, talB, K00616), transaldolase / glucose-6-phosphate isomerase (tal-pgi, K13810). Genes: human TALDO1; budding yeast NQM1, TAL1; Arabidopsis AT1G12230, TRA2; E. coli talB, talA.
10) From the product of step 8: Sedoheptulose 1,7-bisphosphate => Sedoheptulose 7-phosphate. Sedoheptulose 1,7-bisphosphate + H2O <=> Sedoheptulose 7-phosphate + Orthophosphate (R01845, EC 3.1.3.11, 3.1.3.37); catalysed by fructose-1,6-bisphosphatase I / sedoheptulose-1,7-bisphosphatase (fbp-SEBP, K01086), sedoheptulose-bisphosphatase (K01100), fructose-1,6-bisphosphatase II / sedoheptulose-1,7-bisphosphatase (glpX-SEBP, K11532). Genes: Arabidopsis SBPASE.
11) Sedoheptulose 7-phosphate + D-Glyceraldehyde 3-phosphate => D-Ribose 5-phosphate + D-Xylulose 5-phosphate. Sedoheptulose 7-phosphate + D-Glyceraldehyde 3-phosphate <=> D-Ribose 5-phosphate + D-Xylulose 5-phosphate (R01641, EC 2.2.1.1); catalysed by transketolase (tktA, tktB, K00615). Genes: human TKT, TKTL1, TKTL2; budding yeast TKL2, TKL1; Arabidopsis AT2G45290, AT3G60750; E. coli tktB, tktA.
12) D-Ribose 5-phosphate => D-Ribulose 5-phosphate. D-Ribose 5-phosphate <=> D-Ribulose 5-phosphate (R01056, EC 5.3.1.6); catalysed by ribose 5-phosphate isomerase A (rpiA, K01807), ribose 5-phosphate isomerase B (rpiB, K01808). Genes: human 101060545, RPIA; budding yeast RKI1; Arabidopsis RSW10, RPI2, EMB3119, AT5G44520; E. coli rpiA, rpiB.
13) From the product of step 11: D-Xylulose 5-phosphate => D-Ribulose 5-phosphate. D-Ribulose 5-phosphate <=> D-Xylulose 5-phosphate (R01529, EC 5.1.3.1); catalysed by ribulose-phosphate 3-epimerase (rpe, RPE, K01783). Genes: human RPE, RPEL1; budding yeast RPE1; Arabidopsis AT1G63290, AT3G01850, RPE; E. coli rpe.
14) D-Ribulose 5-phosphate => D-Ribulose 1,5-bisphosphate. ATP + D-Ribulose 5-phosphate <=> ADP + D-Ribulose 1,5-bisphosphate (R01523, EC 2.7.1.19); catalysed by phosphoribulokinase (PRK, prk, K00855), phosphoribulokinase (prkA_B, K28462). Genes: Arabidopsis PRK; E. coli prkB.

[Required orthologs, block by block]
1) complex of ribulose-bisphosphate carboxylase large chain (rbcL, cbbL, K01601) + optionally ribulose-bisphosphate carboxylase small chain (rbcS, cbbS, K01602)
2) phosphoglycerate kinase (PGK, pgk, K00927)
3) glyceraldehyde-3-phosphate dehydrogenase (NADP+) (phosphorylating) (GAPA, K05298) or glyceraldehyde-3-phosphate dehydrogenase (NAD(P)+) (phosphorylating) (gap2, gapB, K00150) or glyceraldehyde 3-phosphate dehydrogenase (phosphorylating) (GAPDH, gapA, K00134)
4) triosephosphate isomerase (TIM) (TPI, tpiA, K01803)
5) fructose-bisphosphate aldolase, class I (ALDO, K01623) or fructose-bisphosphate aldolase, class II (FBA, fbaA, K01624)
6) fructose-1,6-bisphosphatase I (FBP, fbp, K03841) or fructose-1,6-bisphosphatase II (glpX, K02446) or fructose-1,6-bisphosphatase II / sedoheptulose-1,7-bisphosphatase (glpX-SEBP, K11532) or fructose-1,6-bisphosphatase I / sedoheptulose-1,7-bisphosphatase (fbp-SEBP, K01086)
7) transketolase (tktA, tktB, K00615)
8) [sedoheptulose-bisphosphatase (K01100) or fructose-1,6-bisphosphatase II / sedoheptulose-1,7-bisphosphatase (glpX-SEBP, K11532) or fructose-1,6-bisphosphatase I / sedoheptulose-1,7-bisphosphatase (fbp-SEBP, K01086)] or [transaldolase (TALDO1, talB, K00616) or transaldolase / glucose-6-phosphate isomerase (tal-pgi, K13810)]
9) ribose 5-phosphate isomerase A (rpiA, K01807) or ribose 5-phosphate isomerase B (rpiB, K01808)
10) ribulose-phosphate 3-epimerase (rpe, RPE, K01783)
11) phosphoribulokinase (PRK, prk, K00855) or phosphoribulokinase (prkA_B, K28462)

[Logical definition]
(K01601-K01602) K00927 (K05298,K00150,K00134) K01803 (K01623,K01624) (K03841,K02446,K11532,K01086) K00615 ((K01100,K11532,K01086),(K00616,K13810)) (K01807,K01808) K01783 (K00855,K28462)

[Pathways]
* Carbon fixation in photosynthetic organisms (map00710)
* Metabolic pathways (map01100)
* Microbial metabolism in diverse environments (map01120)
* Carbon metabolism (map01200)
